Summary of P450 enzymes in cholesterol and bile acid biosynthesis
Human cytochromes P450 in health and disease. Daniel W. Nebert, et al. Philos Trans R Soc Lond B Biol Sci. 2013 Feb 19;368(1612):20120431. PMC3538421, Figure 3

Summary of P450 enzymes in cholesterol and bile acid biosynthesis. Biosynthesis of cholesterol from acetyl-CoA involves approximately 30 enzymatic steps. There is a single P450 (CYP51A1) in cholesterol biosynthesis. In the classic (neutral) pathway of bile acid biosynthesis, cholesterol is converted to two primary bile acids in human liver—cholic acid and chenodeoxycholic acid. In the alternative (acidic) pathway and other pathways involving oxysterols, mainly chenodeoxycholic acid is formed. The key regulated enzymes in the bile acid biosynthetic pathways are CYP7A1, CYP8B1, CYP27A1 and CYP7B1.

Candidate Homo sapiens genes, from OCR of the figure and alias matching: CYP51A1, CYP27A1, CYP7A1, CYP46A1, CYP3A4, CYP8B1, CYP7B1, CYP39A1
